CPB2 (Homo sapiens): relations recorded in Comparative Toxicogenomics Database
Pathway Commons computed the links between genes from records about chemicals. Many just mean that two genes share a chemical or a treatment in the cited papers.

CPB2 has its expression controlled by PPARA [PMID 19710929].
CPB2 is affected by 2,2',4,4'-Tetrabromodiphenyl ether [PMID 31675489]; 2,3,7,8-tetrachlorodibenzodioxine [PMID 20106945, 21632981, 26238291]; 2,4,6-tribromophenol [PMID 31675489]; 2,4-dibromophenyl 2,4,6-tribromophenyl ether [PMID 31675489]; 3,3',5,5'-tetrabromobisphenol A [PMID 31675489]; N(alpha)-methyl-L-tryptophan [PMID 31054353]; O-methyleugenol [PMID 32234424]; S-(1,2-dichlorovinyl)-L-cysteine [PMID 35811015]; aflatoxin B1 [PMID 20106945, 21641981, 22100608, 27153756]; azathioprine [PMID 22623647]; benzo[a]pyrene [PMID 20106945, 21632981, 22316170, 26238291, 27901495, 30157460 and 1 more]; birabresib [PMID 35486664]; bis(2-ethylhexyl) phthalate [PMID 31163220]; bisphenol A [PMID 30903817, 31675489]; butanal [PMID 26079696]; copper(II) sulfate [PMID 19549813]; cyclosporin A [PMID 20106945, 21632981, 25562108, 27989131]; decabromodiphenyl ether [PMID 31675489]; desogestrel [PMID 11301170]; dicrotophos [PMID 28302478]; orlistat [PMID 16959692]; paracetamol [PMID 22230336, 29067470]; phenobarbital [PMID 19159669]; pirinixic acid [PMID 19710929]; quercetin [PMID 21632981].
CPB2 is affected by raloxifene hydrochloride [PMID 16167916]; sodium arsenite [PMID 29301061, 29361514]; tris(2-butoxyethyl) phosphate [PMID 29024780]; valproic acid [PMID 29154799].